OptFlux repository model iJW145: One carbon pool by folate
Organism: Mycoplasmoides pneumoniae M129
8 reactions and 6 genes.
The model file names no subsystems; reactions are grouped by the subsystem or pathway that their identifiers have in BiGG, VMH, KEGG or MetaCyc, so a group may be only a fragment of its pathway.

1. 5,10-Methylenetetrahydrofolate:NADP+ oxidoreductase
   5,10-Methylenetetrahydrofolate + NADP+ <=> 5,10-Methenyltetrahydrofolate + H+ + NADPH  (cytosol)
   Genes: MPN017

2. 5,10-Methenyltetrahydrofolate 5-hydrolase(decyclizing)
   5,10-Methenyltetrahydrofolate + H2O <=> 10-Formyltetrahydrofolate  (cytosol)
   Genes: MPN017

3. methionyl-tRNA formyltransferase
   10-Formyltetrahydrofolate + L-Methionyl-tRNA(Met) => N-Formylmethionyl-tRNA(Met) + Tetrahydrofolate  (cytosol)
   Genes: MPN543

4. 5,6,7,8-Tetrahydrofolate:NAD+ oxidoreductase
   NAD+ + Tetrahydrofolate <=> Dihydrofolate + H+ + NADH  (cytosol)
   Genes: MPN321 or MPN300

5. Dihydrofolate:NAD+ oxidoreductase
   Dihydrofolate + NAD+ <=> Folic acid + NADH  (cytosol)
   Genes: MPN321 or MPN300

6. Formate:tetrahydrofolate ligase (ADP-forming)
   Formate + ATP + Tetrahydrofolate => 10-Formyltetrahydrofolate + Orthophosphate + ADP  (cytosol)
   Genes: MPN017

7. S-Aminomethyldihydrolipoylprotein:(6S)-tetrahydrofolateaminomethyltransferase (ammonia-forming) (R)
   5,10-Methenyltetrahydrofolate + H+ + H2O => 5-Formyltetrahydrofolate  (cytosol)
   Genes: MPN576

8. 5-Formyltetrahydrofolate cyclo-ligase (ADP-forming)
   ATP + 5-Formyltetrahydrofolate => 5,10-Methenyltetrahydrofolate + Orthophosphate + 2 H+ + ADP  (cytosol)
   Genes: MPN348